Polycomb repressive complex 1, RING1-PCGF2-CBX6-PHC1 variant
Organism: Homo sapiens
Complex Portal accession: CPX-2616
Also called: Canonical PRC1 complex; cPRC1.2 complex; RING1A-PCGF2-CBX6-PHC1 complex

E3 ubiquitin-protein ligase that acts as a transcriptional repressor by mediating the monoubiquitination of Lys-119 of histone H2A, compacting chromatin, stalling RNA polymerase II and transcriptionally silencing genes. CBX6 is critical for development, balancing embyronic stem cell pluripotency and differentiation, and is recruited to chromatin independently of H3K27me3.

Properties: The RING1 and PCGF component associate through extensive contacts between partially hydrophilic surfaces of their RING fingers, forming a heterodimeric RING ubiquitin ligase. The Ub-like motif in RING1 binds the CBX protein. Ub-like motifs of PCGF2/4 proteins bind PHC family members. PRC1 aggregates may form in a cooperativity-driven, hierarchical manner, for example through heterodimerization of RING1-RING2. MBT domain (IPR004092) proteins are often found associated with these complexes.

Gene Ontology: chromatin (GO:0000785); heterochromatin formation (GO:0031507); PRC1 complex (GO:0035102); histone ubiquitin ligase activity (H2A-K119 specific) (GO:0140862); negative regulation of DNA-templated transcription (GO:0045892)

Components:
1. CBX6 (Chromobox protein homolog 6, UniProt O95503)
2. PCGF2 (Polycomb group RING finger protein 2, UniProt P35227)
3. PHC1 (Polyhomeotic-like protein 1, UniProt P78364)
4. RING1 (E3 ubiquitin-protein ligase RING1, UniProt Q06587)

EC: 2.3.2.27
Evidence: biological system reconstruction evidence based on inference from background scientific knowledge used in manual assertion (ECO:0005547)
References: PMID 29089522, PMID 33202645, PMID 28087428, PMID 34009336, PMID 34680880